Plant hormone metabolism and signaling-pathway gene network during SBD
Genome-wide identification and characterization of gibberellin metabolic and signal transduction (GA MST) pathway mediating seed and berry development (SBD) in grape (Vitis vinifera L.). Wenran Wang, et al. BMC Plant Biol. 2020;20:384. PMC7441673, F7

Schematic representation of plant hormone metabolism and signaling-pathway gene network during SBD
